Organism: Homo sapiens
Source: CellChatDB v2

Ligand -> receptor pairs (+ joins subunits):
- TSHB -> TSHR (secreted signaling; KEGG: hsa04080)
- CGA -> TSHR (secreted signaling; KEGG: hsa04080)
- GPHB5+GPHA2 -> TSHR (non-protein signaling; PMID 12045258)
- CGA+TSHB -> TSHR (non-protein signaling; PMID 12045259)

Ligand-side genes: CGA (Glycoprotein hormones alpha chain); GPHA2 (Glycoprotein hormone alpha-2); GPHB5 (Glycoprotein hormone beta-5); TSHB (Thyrotropin subunit beta)
Receptor genes: TSHR (Thyrotropin receptor)

Signalling family: TSH signalling